Relations of Homo sapiens SNORD115-6 in Comparative Toxicogenomics Database, through Pathway Commons

SNORD115-6 is affected by Arsenic [PMID 25304211]; aflatoxin B1 [PMID 27153756]; benzo[a]pyrene [PMID 27901495]; cadmium atom [PMID 24376830]; valproic acid [PMID 29154799].